UDP-N-acetyl-α-D-quinovosamine biosynthesis

Source: MetaCyc pathway diagram

Identifier: PWY-7334

Processes:
1. UDP-N-acetyl-α-D-glucosamine => UDP-2-acetamido-2,6-dideoxy-α-D-xylo-hex-4-ulose + H2O
   catalysed by: WbpM [plasma membrane]; PglD; PglF; UDP-N-acetylglucosamine 4,6-dehydratase
2. H+ + NAD(P)H + UDP-2-acetamido-2,6-dideoxy-α-D-xylo-hex-4-ulose => NAD(P)+ + UDP-N-acetyl-α-D-quinovosamine
   catalysed by: WreQ; WbpV
